Caption: Model of responses to Fe deficiency and Fe deficiency plus alkaline stress. A local root signal for Fe deficiency acts through the FeFe regulatory pathway upstream of FIT and a bHLH partner, which activate Fe uptake genes and subsequent Fe uptake activity. An Fe deficiency signal from the leaf up-regulates the same pathway in an additive manner (left). When alkaline stress is combined with Fe deficiency (right), it blocks the normal Fe deficiency response in leaf, resulting in a loss of shoot-to-root signal. Alkaline stress combined with Fe deficiency also weakens root Fe uptake responses at the transcript and protein activity levels.
Paper: Alkaline stress and iron deficiency regulate iron uptake and riboflavin synthesis gene expression differently in root and leaf tissue: implications for iron deficiency chlorosis. En-Jung Hsieh, et al. J Exp Bot. 2016 Oct;67(19):5671-5685. PMC5066488, F9
Pathway figure: Model of responses to Fe deficiency and Fe deficiency plus alkaline stress
